Organism: Mus musculus
Source: miRTarBase
Content: experimentally tested microRNA to target interactions; genes are those of the organism named

Repressed targets with strong evidence (1):
- Socs3 (suppressor of cytokine signaling 3): Luciferase reporter assay, qRT-PCR (site CTCCCCTCCCCTTCCTCCACACCCCCTCTGCTT); PMID 21146586

Weak evidence from HITS-CLIP, PMID 21258322 (1):
Apod

Weak evidence from HITS-CLIP, PMID 23142080 (1):
- Elovl5 (ELOVL fatty acid elongase 5)

Weak evidence from HITS-CLIP, PMID 25083871 (1):
- Zfp882 (zinc finger protein 882)

microRNA: mmu-miR-483-5p
